2,2',3-Trihydroxydiphenylether (cpd04867) in ModelSEED biochemistry

formula C12H10O4, charge 0, mass 217.0; SMILES Oc1ccccc1Oc1cccc(O)c1O; InChIKey XEAZDMSYJLCYDK-UHFFFAOYSA-N

Synonyms: 2,2',3-THD-ether; 2,2',3-trihydroxydiphenyl ether; 2,2',3-trihydroxydiphenyl ether dianion; 2,2',3-trihydroxydiphenyl-ether; 2-hydroxy-6-(2-oxidophenoxy)phenolate

KEGG C07733; MetaCyc CPD-923; ChEBI 79174

Formed in:
- NADH + O2 + H+ + Dibenzo-p-dioxin => NAD + 2,2',3-Trihydroxydiphenylether (rxn03739, EC 1.14.12.-)
- 4,4a-dihydroxy-dihydro-dibenzo-p-dioxin => 2,2',3-Trihydroxydiphenylether (rxn20766)
Consumed in:
- O2 + 2,2',3-Trihydroxydiphenylether => H+ + 2-Hydroxy-6-oxo-6-(2-hydroxyphenoxy)-hexa-2,4-dienoate (rxn03713, EC 1.13.11.-)